Compound: Neostigmine
KEGG compound C07258

## Properties
  Formula: C12H19N2O2
  Exact mass: 223.1447
  Mol weight: 223.29

## Comment
  Same as: D08261

## Cross-references
  CAS: 59-99-4
  PubChem: 9467
  ChEBI: 7514
  J-GLOBAL: J4.797J
